AMP biosynthesis via de novo pathway in Myxococcus xanthus (strain DK1622)

Class: Purine metabolism

Sub-pathway: AMP from IMP
Step 1 of 2: Adenylosuccinate synthetase, gene purA (MXAN_2618), UniProt Q1D936, EC 6.3.4.4
  IMP + L-aspartate + GTP = N(6)-(1,2-dicarboxyethyl)-AMP + GDP + phosphate + 2 H(+) [RHEA:15753]
  Cofactors: Mg(2+)
  Location: Cytoplasm
  Function: Plays an important role in the de novo pathway of purine nucleotide biosynthesis. Catalyzes the first committed step in the biosynthesis of AMP from IMP.
  Evidence for the pathway: by sequence model
